RALGAPB (Ral GTPase activating protein, beta subunit (non-catalytic))
Signalling relations curated in SPIKE. Organism: Homo sapiens.

- Interacts with: SRC [PMID 17474147]